Organism: Homo sapiens
Category: Drug Action

## Compounds and other labels in the diagram
Chloroform

Pathway: Chloroform Drug Metabolism Action Pathway (PW146371)